# Growth factor
Organism: Homo sapiens
Source: ICELLNET, family

Members (119):
ANG, ANGPT1, ANGPT2, ANGPT4, AREG, ARTN, BGN, BSG, BTC, DCC, DCN, EFEMP1, EFNA1, EFNA2, EFNA3, EFNA4, EFNA5, EFNB1, EFNB2, EFNB3, EGF, EGFR, EPGN, EPHA1, EPHA2, EPHA3, EPHA4, EPHA5, EPHA7, EPHA8, EPHB1, EPHB2, EPHB3, EPHB4, EPHB6, EPO, ERBB2, ERBB3, ERBB4, EREG, FCER2, FGF1, FGF10, FGF16, FGF17, FGF18, FGF19, FGF2, FGF20, FGF21
FGF22, FGF23, FGF3, FGF4, FGF5, FGF6, FGF7, FGF8, FGF9, FGFR1, FGFR2, FGFR3, FGFR4, FGFRL1, FLT1, FLT4, GDNF, GFRA1, GFRA2, GFRA3, GFRA4, GREM1, GZMB, HBEGF, HGF, IGDCC3, IGDCC4, IGF1, IGF1R, IGF2, IGF2R, IGFBP7, IGFBPL1, IL1RAPL2, INS, INSR, ISLR2, KDR, L1CAM, LEP, LTF, MET, MIF, MST1, MST1R, NCAM1, NEO1, NRG1, NRG2, NRG3
NRG4, NRP1, NRP2, NRTN, PGF, PLXNB2, PSPN, RET, SDC2, SPINK1, TEK, TGFA, TGFBR3, TIMP3, VEGFA, VEGFB, VEGFC, VEGFD, WFIKKN2